Organism: Wolinella succinogenes (strain ATCC 29543 / DSM 1740 / CCUG 13145 / JCM 31913 / LMG 7466 / NCTC 11488 / FDC 602W) (Vibrio succinogenes)

Sub-pathway: (S)-dihydroorotate from bicarbonate
Step 2 of 3: Aspartate carbamoyltransferase catalytic subunit, gene pyrB (WS0580), UniProt Q7M9Y9, EC 2.1.3.2
  carbamoyl phosphate + L-aspartate = N-carbamoyl-L-aspartate + phosphate + H(+) [RHEA:20013]
  Function: Catalyzes the condensation of carbamoyl phosphate and aspartate to form carbamoyl aspartate and inorganic phosphate, the committed step in the de novo pyrimidine nucleotide biosynthesis pathway.
  Evidence for the pathway: by sequence model

Sub-pathway: UMP from orotate
Step 1 of 2: Orotate phosphoribosyltransferase, gene pyrE (WS0315), UniProt Q7MAD7, EC 2.4.2.10
  orotidine 5'-phosphate + diphosphate = orotate + 5-phospho-alpha-D-ribose 1-diphosphate [RHEA:10380]
  Cofactors: Mg(2+)
  Evidence for the pathway: by sequence model
Step 2 of 2: Orotidine 5'-phosphate decarboxylase, gene pyrF (WS0297), UniProt Q7MAE8, EC 4.1.1.23
  orotidine 5'-phosphate + H(+) = UMP + CO2 [RHEA:11596]
  Evidence for the pathway: by sequence model

Pathway: UMP biosynthesis via de novo pathway (pyrimidine metabolism) in Wolinella succinogenes (strain ATCC 29543 / DSM 1740 / CCUG 13145 / JCM 31913 / LMG 7466 / NCTC 11488 / FDC 602W) (Vibrio succinogenes).
